FST (follistatin)
Signalling relations curated in SPIKE. Organism: Homo sapiens.

- Upstream: PRKC activates (+) FST [Winters 2007, PMID 17482756]
- Upstream: CREB1 activates (+) FST [Winters 2007, PMID 17482756]